Category: XX males
Organism: Homo sapiens
Source: DisGeNet, disease

Members (5):
1. NR0B1, NR5A1, SOX3, SOX9, SRY